Reactions and enzymes of one metabolic pathway
1. S-adenosyl-L-methionine + 18S rRNA pseudouridine = S-adenosyl-L-homocysteine + 18S rRNA N1-methylpseudouridine + H+
   enzyme: rRNA small subunit pseudouridine methyltransferase Nep1 (EC 2.1.1.260) [Saccharomyces cerevisiae S288C EMG1]
   note: natural substrates, nucleotide
   ids: MetaCyc RXN-13327
2. S-adenosyl-L-methionine + 18S rRNA N1-methylpseudouridine = S-methyl-5'-thioadenosine + N1-methyl-N3-aminocarboxypropyl-pseudouridine in 18S rRNA + H+
   enzyme:  (EC 2.5.1.cl)
   note: natural substrates, nucleotide
   ids: MetaCyc RXN-22911
3. uridine in 18S rRNA = 18S rRNA pseudouridine
   enzyme:  (EC 5.4.99.M3)
   note: natural substrates, nucleotide
   ids: MetaCyc RXN-22910
Gene names in square brackets are Swiss-Prot proteins with that EC number.

Pathway: N1-methyl-N3-aminocarboxypropyl-pseudouridine-modified rRNA biosynthesis (MetaCyc pathway; reactions matched in BKMS-react)